Reaction: O2 + 2 4-Chlorophenoxyacetate <-> 2 Glyoxylate + 2 4-Chlorophenol (SABIO-RK)